# PIP5K1B (phosphatidylinositol-4-phosphate 5-kinase type 1 beta)

Organism: Homo sapiens
Source: PhosphoSitePlus regulatory sites

Modified sites with a known effect (1):
- Y105 phosphorylation: FGIKPDDyLYSICSE | function: intracellular localization; enzymatic activity, inhibited | process: cytoskeletal reorganization | PMID 19553680

Protein type: Carbohydrate Metabolism - inositol phosphate; EC 2.7.1.68; Kinase, lipid
UniProt: O14986
